Ortholog: Bardet-Biedl syndrome 9 protein
KEGG ortholog K19398
Symbol: BBS9

## Genes in model organisms
  Homo sapiens (human): BBS9
  Drosophila melanogaster (fruit fly): BBS9
  Caenorhabditis elegans (nematode): bbs-9
  Rattus norvegicus (rat): Bbs9
